MNXR175060: xenobiotic-transporting ATPase

Reaction: H(+) (MNXM1) [side 1] + ADP (MNXM40333) [side 1] + erythromycin D (MNXM729710) [side 2] + phosphate (MNXM9) [side 1] = ATP (MNXM3) [side 1] + erythromycin D (MNXM729710) [side 1] + H2O (WATER) [side 1]
Mass and charge balanced. Transport between compartments.
Compounds:
- H(+) (MNXM1; mnx:PROTON), H, charge 1, SMILES [H+]
- ADP (MNXM40333; chebi:456216), C10H12N5O10P2, charge -3, SMILES NC1=NC=NC2=C1N=CN2[C@@H]1O[C@H](COP(=O)([O-])OP(=O)([O-])[O-])[C@@H](O)[C@H]1O
- erythromycin D (MNXM729710; chebi:63677), C36H66NO12, charge 1, SMILES CC[C@H]1OC(=O)[C@H](C)[C@@H](O[C@H]2C[C@@](C)(O)[C@@H](O)[C@H](C)O2)[C@H](C)[C@@H](O[C@@H]2O[C@H](C)C[C@H]([NH+](C)C)[C@H]2O)[C@](C)(O)C[C@@H](C)C(=O)[C@H](C)[C@@H](O)[C@H]1C
- phosphate (MNXM9; chebi:43474), HO4P, charge -2, SMILES [H]OP(=O)([O-])[O-]
- ATP (MNXM3; chebi:30616), C10H12N5O13P3, charge -4, SMILES NC1=NC=NC2=C1N=CN2[C@@H]1O[C@H](COP(=O)([O-])OP(=O)([O-])OP(=O)([O-])[O-])[C@@H](O)[C@H]1O
- H2O (WATER; mnx:WATER), H2O, charge 0, SMILES [H]O[H]
EC numbers: 3.6.3.44 (Transferred entry: 7.6.2.2)

The same reaction in each source database:
- ModelSEED rxn18757 (xenobiotic-transporting ATPase; 3.6.3.44-RXN.ce.metaexp.CPD-13806_CPD-13806; ATP phosphohydrolase (steroid-exporting); ATP phosphohydrolase (xenobiotic-exporting); MDR protein; P-glycoprotein; PDR protein; multidrug-resistance protein; pleiotropic-drug-resistance protein; steroid-transporting ATPase): H2O [inside] + ATP [inside] + Erythromycin D [inside] = ADP [inside] + Phosphate [inside] + H+ [inside] + Erythromycin D [outside]
